Caption: Despite the success of immune checkpoint inhibitors (ICIs) in other solid tumors, PDAC remains refractory due to its unique immunosuppressive microenvironment: 1. An excess of immunosuppressive immune cells (e.g. M2-like TAMs, MDSCs, Tregs, and Th2 cells) creates a “cold” microenvironment; 2. Collapsed tumor vasculature and pancreatic ducts result in a hypoxic tumor microenvironment (TME) and limit drug delivery; 3. Loss of MHC-I expression contributes to diminished immunogenicity; 4. A low level of neoantigen expression, resulting from a low tumor mutational burden (TMB), leads to a poor response to immunotherapy. The intratumoral microbiota can reverse this through mechanisms including: Megasphaera treatment enhances tumor growth suppression; Microbiota-derived STING agonists make the TME more conducive to the immune response; The microbiome-derived metabolite TMAO bolsters the efficacy of ICIs in PDAC by regulating the IFN-I pathway; A. muciniphila improves the effectiveness of anti-PD-L1 therapy; B. pseudomallei /Lactobacillus/Johnson’s inosine-A2AR signaling pathway facilitates ICI treatment. Created with BioRender.com
Paper: Intratumoral microbiota remodeling of the tumor microenvironment impact solid tumor immunotherapy. Jiawen Jia, et al. Cell Death Dis. 2026 Dec;17(1). PMC12828053, F6
Pathway figure: Impact of the intratumoral microbiota on immunotherapy efficacy in patients with PDAC
